Text mining of the figure suggests these Homo sapiens genes: PRKCI, SRC, PRKCA, PRKCE, PRKCG, PRKCZ, SAG, PRKCB, PRKCH, PRKD3, PRKCQ, SLC33A1, PRKCD

Caption: . Schema for the mechanism of cardiac hypertrophy via AT1-R-dependent signaling pathway induced by AngII or mediated by mechanical stretch, respectively.
Paper: Src Is Required for Mechanical Stretch-Induced Cardiomyocyte Hypertrophy through Angiotensin II Type 1 Receptor-Dependent β-Arrestin2 Pathways. Shijun Wang, et al. PLoS One. 2014;9(4):e92926. PMC3974699, Figure 6
Pathway figure: Src Is Required for Mechanical Stretch-Induced Cardiomyocyte Hypertrophy through Angiotensin II Type 1 Receptor-Dependent Beta-Arrestin2 Pathways
